Pathway figure: New insights into the transcriptional regulation of benzoxazinoid biosynthesis in wheat
Paper: New insights into the transcriptional regulation of benzoxazinoid biosynthesis in wheat. Elia Stahl. J Exp Bot. 2022 Sep 12;73(16):5358-5360. PMC9467650, F1

Caption: The involvement of TaMYB31 in benzoxazinoid biosynthesis in wheat. The biosynthetic pathway of benzoxazinoids (BXDs) in monocot crop species. Genes that were functionally characterized in maize and wheat are written in blue, genes that to date had just been identified in maize are written in gray. The first step of BXD synthesis is catalyzed by the indole synthase BX1, which converts indole-3-glycerol phosphate to indole. Afterwards, the four cytochrome P450 monooxygenases BX2–BX5 oxidize indole to the simplest BXD DIBOA, which is subsequently converted to various storage forms by a series of glycosylation, hydroxylation and methylation reactions (BX6–BX14). Glycosylated BXDs can be deglycosylated by β-glucosidases on demand. demonstrated the involvement of TaMYB31, whose transcription is induced upon both abiotic and biotic stresses, in BXD biosynthesis in wheat by activating the promoters of the BXD biosynthesis genes BX1 and BX4. Abbreviations: IGP, indole-3-glycerol phosphate; HBOA, 2-hydroxy-1;4-benzoxazin-3-one; DIBOA, 2;4-dihydroxy-1;4-benzoxazin-3-one; TRIBOA, 2;4;7-trihydroxy-2H-1;4-benzoxazin-3(4H)-one; DIMBOA, 2;4-dihydroxy-7-methoxy-1;4-benzoxazin-3-one; TRIMBOA, 2;4;7-trihydroxy-8-methoxy-1;4-benzoxazin-3-one; DIM2BOA, 2;4-dihydroxy-7;8-dimethoxy-1;4-benzoxazin-3-one; HDM2BOA, 2-hydroxy-4;7;8-trimethoxy-1;4-benzoxazin-3-one; HDMBOA, 2-hydroxy-4;7-dimethoxy-1;4-benzoxazin-3-one; Glc, glycosylated form of the corresponding compound.
